Mir2861 PMID:19920351
GO-CAM causal activity model. Organism: Mus musculus.
Gene products: Hdac5, Mir2861, Runx2

Steps, upstream to downstream:
1. activity of Mir2861 [direct assay: PMID 19920351]
   is causally upstream of or within, positive effect (+) osteoblast differentiation [direct assay: PMID 19920351]

2. activity of Mir2861 [direct assay: PMID 19920351]
   is causally upstream of or within, negative effect (-) step 3 (gene expression) [direct assay: PMID 19920351]

3. gene expression
   input: Hdac5 [PMID 19920351]

4. activity of Mir2861 [mutant phenotype: PMID 19920351]
   is causally upstream of or within, positive effect (+) step 5 (gene expression) [mutant phenotype: PMID 19920351]

5. gene expression
   input: Runx2 [PMID 19920351]

6. activity of Mir2861 [mutant phenotype: PMID 19920351]
   is causally upstream of or within, positive effect (+) ossification [mutant phenotype: PMID 19920351]

7. activity of Mir2861 [mutant phenotype: PMID 19920351]
   is causally upstream of or within, positive effect (+) bone development [mutant phenotype: PMID 19920351]
Other statements:
- Hdac5
- Mir2861
- gene expression
- molecular_function
- osteoblast differentiation